# 14-3-3 protein eta (gene YWHAH, UniProt P68509, BMDBP00241)

Organism: Bos taurus
Type: enzyme
General function: Involved in protein domain specific binding
Specific function: Adapter protein implicated in the regulation of a large spectrum of both general and specialized signaling pathways. Binds to a large number of partners, usually by recognition of a phosphoserine or phosphothreonine motif. Binding generally results in the modulation of the activity of the binding partner. Negatively regulates the kinase activity of PDPK1 (By similarity).

## Associated metabolites
Phosphoserine; DL-O-Phosphoserine; O-Phosphothreonine